MNXR207047: reaction in the MetaNetX namespace

Reaction: turanose (MNXM1105981) + H2O (WATER) = D-glucose (MNXM1364061) + beta-D-fructose (MNXM1364098)
Mass and charge balanced.

The same reaction in each source database:
- VMH TURAN_DEG: Water + D-Turanose => D-glucose + D-Fructose
